RHEA:53924: amine N-methyltransferase

Enzyme classification: EC 2.1.1.49, amine N-methyltransferase
Equation: a secondary amine + S-adenosyl-L-methionine = a methylated secondary amine + S-adenosyl-L-homocysteine + H(+)
Left side:
- a secondary amine [secondary ammonium ion]: CHEBI:137419; formula H2NR2, charge 1; SMILES *[NH2+]*
- S-adenosyl-L-methionine [S-adenosyl-L-methionine zwitterion]: CHEBI:59789; formula C15H23N6O5S, charge 1; SMILES C[S+](CC[C@H]([NH3+])C(=O)[O-])C[C@H]1O[C@@H](n2cnc3c(N)ncnc32)[C@H](O)[C@@H]1O
Right side:
- a methylated secondary amine [methylated secondary ammonium ion]: CHEBI:137984; formula CH4NR2, charge 1; SMILES *[NH+](*)C
- S-adenosyl-L-homocysteine [S-adenosyl-L-homocysteine zwitterion]: CHEBI:57856; formula C14H20N6O5S, charge 0; SMILES Nc1ncnc2c1ncn2[C@@H]1O[C@H](CSCC[C@H]([NH3+])C(=O)[O-])[C@@H](O)[C@H]1O
- H(+) [hydron]: CHEBI:15378; formula H, charge 1; SMILES [H+]
Reaction SMILES (left to right): *[NH+](*)[H].C[S+](CC[C@H]([NH3+])C(=O)[O-])C[C@H]1O[C@@H](N2C=NC3=C2N=CN=C3N)[C@H](O)[C@@H]1O>>*[NH+](*)C.NC1=NC=NC2=C1N=CN2[C@@H]1O[C@H](CSCC[C@H]([NH3+])C(=O)[O-])[C@@H](O)[C@H]1O.[H+]
Status: approved, chemically balanced.
Gene Ontology function: GO:0030748 amine N-methyltransferase activity
Cross-references: MetaCyc AMINE-N-METHYLTRANSFERASE-RXN
General form of 1 reaction(s):
- N-methyltryptamine + S-adenosyl-L-methionine = N,N-dimethyltryptamine + S-adenosyl-L-homocysteine + H(+) (RHEA:74207)

Enzymes curated in Swiss-Prot (4 proteins, 4 organisms):
- Homo sapiens (Human): INMT, Indolethylamine N-methyltransferase (O95050; experimental; PMID:10552930)
- Mus musculus (Mouse): Inmt, Indolethylamine N-methyltransferase (P40936; experimental; PMID:3350800)
- Oryctolagus cuniculus (Rabbit): INMT, Indolethylamine N-methyltransferase (O97972)
- Pongo abelii (Sumatran orangutan) (Pongo pygmaeus abelii): INMT, Indolethylamine N-methyltransferase (Q5RFR7)

Literature: PMID:3949799, PMID:3377829, PMID:3350800
